Compound: Vasopressin
KEGG compound C00840
Also called: Antidiuretic hormone; ADH; VP

[Properties]
- Type: Peptide

[Comment]
- Generic compound
- Argipressin
- Lypressin

[Cross-references]
- CAS: 11000-17-2
- PubChem: 4097
- ChEBI: 9937
- NIKKAJI: J356.271I
